# TOR2, phosphatidylinositol kinase-related protein kinase TOR2 (Saccharomyces cerevisiae S288c)

Lipid-related gene in the LIPID MAPS Proteome Database (LMP007158). Gene ID 853632. UniProt P32600.

Synonyms: DRR2
Alternate names: phosphatidylinositol kinase-related protein kinase TOR2
EC Number: 2.7.1.67
Catalytic Activity: ATP + 1-phosphatidyl-1D-myo-inositol = ADP + 1-phosphatidyl-1D-myo-inositol 4-phosphate. {ECO:0000269 PubMed:8846782}.
Catalytic Activity: ATP + a protein = ADP + a phosphoprotein. {ECO:0000269 PubMed:8846782}.
Function: Phosphatidylinositol 3-kinase homolog, component of both TORC1 and TORC2. TORC1 regulates multiple cellular processes to control cell growth in response to environmental signals. Nutrient limitation and environmental stress signals cause inactivation of TORC1. Active TORC1 positively controls ribosome biogenesis via control of rRNA, ribosomal protein and tRNA gene expression, and rRNA processing. TORC1 positively controls protein biosynthesis by regulation of mRNA stability, translation initiation factor activity, and high-affinity amino acid permeases that serve to provide amino acids for use by the translation machinery. TORC1 also promotes growth by sequestering a number of nutrient and general stress-responsive transcription factors in the cytoplasm. TORC1 negatively controls macroautophagy, a process to recycle surplus cytoplasmic mass under nutrient starvation conditions. TORC1 controls many of these processes via TIP41-TAP42-mediated inhibition of the type 2A-related phosphatases PP2A and SIT4. TORC2 regulates cell cycle-dependent polarization of the actin- cytoskeleton, cell wall integrity, and receptor endocytosis. TORC2 controls polarity of the actin cytoskeleton, which is required for orienting the secretory pathway toward discrete growth sites, via the RHO1/PKC1/MAPK cell integrity pathway by activating the RHO1 guanine nucleotide exchange factor ROM2. TORC2 phosphorylates the AGC kinase YPK2, an upstream effector of the cell integrity pathway. TORC2 negatively regulates calcineurin-dependent stress signaling via phosphorylation of its effector SLM1-SLM2. {ECO:0000269 PubMed:10198052, ECO:0000269 PubMed:10329624, ECO:0000269 PubMed:10604478, ECO:0000269 PubMed:11741537, ECO:0000269 PubMed:14593073, ECO:0000269 PubMed:15372071, ECO:0000269 PubMed:15620355, ECO:0000269 PubMed:16055732, ECO:0000269 PubMed:16959779, ECO:0000269 PubMed:7606777, ECO:0000269 PubMed:8741837, ECO:0000269 PubMed:8846782, ECO:0000269 PubMed:8943012, ECO:0000269 PubMed:9539725, ECO:0000269 PubMed:9843498}.
Similarity: Belongs to the PI3/PI4-kinase family. {ECO:0000305}.
Similarity: Contains 11 HEAT repeats. {ECO:0000305}.
Similarity: Contains 1 FATC domain. {ECO:0000255 PROSITE- ProRule:PRU00535}.
Similarity: Contains 1 FAT domain. {ECO:0000255 PROSITE- ProRule:PRU00534}.
Similarity: Contains 1 PI3K/PI4K domain. {ECO:0000255 PROSITE- ProRule:PRU00269}.
Subcellular Location: Cell membrane; Peripheral membrane protein; Cytoplasmic side. Vacuole membrane; Peripheral membrane protein; Cytoplasmic side. Note=Also localizes to membranous structures both proximal to, yet distinct from, the plasma membrane as well as within the cell interior, probably endosomal or Golgi membranes.
Subunit: The target of rapamycin complex 1 (TORC1) is composed of at least KOG1, LST8, TCO89 and either TOR1 (TORC1-A) or TOR2 (TORC1-B). TORC1 binds to and is inhibited by FKBP-rapamycin. The target of rapamycin complex 2 (TORC2) is composed of at least AVO1, AVO2, BIT61, LST8, TOR2 and TSC11. TORC2 likely forms a homodimer. Contrary to TORC1, TORC2 does not bind to and is not sensitive to FKBP-rapamycin. Interacts with SLM1 and SLM2. {ECO:0000269 PubMed:12408816, ECO:0000269 PubMed:12631735, ECO:0000269 PubMed:15689497, ECO:0000269 PubMed:16002396, ECO:0000269 PubMed:16959779}.
KEGG pathways: Meiosis - yeast
Reactome pathways: CD28 dependent PI3K/Akt signaling; Constitutive PI3K/AKT Signaling in Cancer; VEGFR2 mediated vascular permeability
GO function: 1-phosphatidylinositol 4-kinase activity (IEA); ATP binding (IEA); drug binding (IEA); protein serine/threonine kinase activity (IDA)
GO process: actin filament reorganization involved in cell cycle (TAS); cytoskeleton organization (IMP); establishment or maintenance of actin cytoskeleton polarity (IMP); negative regulation of autophagy (IGI); positive regulation of endocytosis (IMP); positive regulation of Rho guanyl-nucleotide exchange factor activity (IMP); positive regulation of Rho protein signal transduction (IMP); protein phosphorylation (IDA); regulation of cell cycle (TAS); regulation of cell growth (TAS); ribosome biogenesis (IMP); signal transduction (TAS); TOR signaling (IMP)
GO component: cytoplasm (IDA); extrinsic component of cytoplasmic side of plasma membrane (IDA); fungal-type vacuole membrane (IDA); plasma membrane (IDA); TORC1 complex (IPI); TORC2 complex (IPI)
Domains: Armadillo-like helical; Armadillo-type fold; Domain of unknown function DUF3385, target of rapamycin protein; PIK-related kinase; PIK-related kinase, FAT; PIK-related kinase, FATC; Phosphatidylinositol 3-/4-kinase, catalytic domain; Phosphatidylinositol 3/4-kinase, conserved site; Protein kinase-like domain; Rapamycin-binding domain